FUS (Homo sapiens): relations recorded in PhosphoSitePlus

FUS has its phosphorylation controlled by ABL1 [PMID 26403203, 37071594]; ATM [PMID 18620545, 22579282, 23833192, 28790177, 28942918, 29610493]; CSNK1D [PMID 18452278, 19690332, 20393185, 21406692, 21983960, 22424773 and 10 more]; CSNK1E [PMID 35753345]; FYN [PMID 26403203, 37071594]; PRKCB [PMID 10913197]; PRKDC [PMID 18620545, 22579282, 23833192, 28790177, 28942918, 29610493 and 2 more]; SRC [PMID 26403203, 37071594].